Left side:
- NADH [NADH(2−)]: CHEBI:57945; formula C21H27N7O14P2, charge -2; SMILES NC(=O)C1=CN([C@@H]2O[C@H](COP(=O)([O-])OP(=O)([O-])OC[C@H]3O[C@@H](n4cnc5c(N)ncnc54)[C@H](O)[C@@H]3O)[C@@H](O)[C@H]2O)C=CC1
- H2O [water]: CHEBI:15377; formula H2O, charge 0; SMILES O
Right side:
- (6S)-NADHX [(S)-NADHX(2−)]: CHEBI:64074; formula C21H29N7O15P2, charge -2; SMILES NC(=O)C1=CN([C@@H]2O[C@H](COP(=O)([O-])OP(=O)([O-])OC[C@H]3O[C@@H](n4cnc5c(N)ncnc54)[C@H](O)[C@@H]3O)[C@@H](O)[C@H]2O)[C@@H](O)CC1
Reaction SMILES (left to right): NC(=O)C1=CN([C@@H]2O[C@H](COP(=O)([O-])OP(=O)([O-])OC[C@H]3O[C@@H](N4C=NC5=C4N=CN=C5N)[C@H](O)[C@@H]3O)[C@@H](O)[C@H]2O)C=CC1.[H]O[H]>>NC(=O)C1=CN([C@@H]2O[C@H](COP(=O)([O-])OP(=O)([O-])OC[C@H]3O[C@@H](N4C=NC5=C4N=CN=C5N)[C@H](O)[C@@H]3O)[C@@H](O)[C@H]2O)[C@@H](O)CC1
Status: approved, chemically balanced.

Enzymes curated in Swiss-Prot (3 proteins, 1 organisms):
- Saccharomyces cerevisiae (strain ATCC 204508 / S288c) (Baker's yeast): TDH2, Glyceraldehyde-3-phosphate dehydrogenase 2 (P00358; physiological direction left-to-right; experimental; PMID:13174589, PMID:4371815); TDH3, Glyceraldehyde-3-phosphate dehydrogenase 3 (P00359; physiological direction left-to-right; experimental; PMID:13174589, PMID:4371815); TDH1, Glyceraldehyde-3-phosphate dehydrogenase 1 (P00360; physiological direction left-to-right; experimental; PMID:13174589, PMID:4371815)

Literature: PMID:23334546, PMID:4371815, PMID:3061454, PMID:13174589

These participants make up RHEA:57364: NADH + H2O = (6S)-NADHX
Cross-references: EcoCyc RXN-12753; MetaCyc RXN-12753
Comment: The reaction can occur spontaneously. Spontaneous hydration is promoted by low pH or high temperature; the enzymatic reaction is catalyzed as a side reaction of glyceraldehyde 3-phosphate dehydrogenase.
